Caption: The proposed de novo biosynthetic pathway for MPLA production. LPS biosynthesis and the proposed de novo biosynthetic pathway for MPLA. E. coli evolved to incorporate Kdo sugar units via Kdo transferase KdtA before addition of the lauroyl and myristoyl groups by LpxL and LpxM, respectively, during LPS biogenesis (green-colored box). A proposed MPLA biosynthetic pathway in E. coli is shown in the orange-colored box (blue-colored pathway). Red crosses indicate the necessary gene knockouts for generating the MPLA-producing strains. LpxT and PagP potentially compete with LpxE for lipid A as a substrate (purple-colored box).
Paper: Metabolic engineering of Escherichia coli to produce a monophosphoryl lipid A adjuvant. Yuhyun Ji, et al. Metab Eng. ;57:193-202. PMC6960009, F2
Pathway figure: Proposed de novo biosynthetic pathway for MPLA production
